One subsystem of Sco-GEM, a genome-scale metabolic model of Streptomyces coelicolor A3(2): 1 reaction and 1 gene.
The model file names no subsystems; reactions are grouped by the subsystem or pathway that their identifiers have in BiGG, VMH, KEGG or MetaCyc, so a group may be only a fragment of its pathway.

1. acetoin dehydrogenase, EC 2.3.1.190
   ACETOIN + Coenzyme A + Nicotinamide adenine dinucleotide → Acetaldehyde + Acetyl-CoA + H+ + Nicotinamide adenine dinucleotide - reduced  (cytoplasm)
   Genes: SCO2180

Subsystem: acetoin degradation